7-acetoxy-6,7-dihydro-6-(4-methoxyphenyl)pyrrolo(2,1-d)(1,5)benzothiazepine
Homo sapiens, Comparative Toxicogenomics Database, MeSH C066209

7-acetoxy-6,7-dihydro-6-(4-methoxyphenyl)pyrrolo(2,1-d)(1,5)benzothiazepine results in increased expression of mRNA:
- CYP2B6, CYP3A4 (PMID 21315811)

7-acetoxy-6,7-dihydro-6-(4-methoxyphenyl)pyrrolo(2,1-d)(1,5)benzothiazepine results in decreased activity of protein:
- NR1I3 (PMID 21315811)

7-acetoxy-6,7-dihydro-6-(4-methoxyphenyl)pyrrolo(2,1-d)(1,5)benzothiazepine results in increased activity of protein alternative form:
- NR1I3 (PMID 21315811)

Interactions in context:
- [7-acetoxy-6,7-dihydro-6-(4-methoxyphenyl)pyrrolo(2,1-d)(1,5)benzothiazepine co-treated with RXRA] results in increased activity of NR1I2 protein (PMID 21315811)
- 7-acetoxy-6,7-dihydro-6-(4-methoxyphenyl)pyrrolo(2,1-d)(1,5)benzothiazepine inhibits the reaction [[Rifampin co-treated with RXRA] results in increased activity of NR1I2 protein] (PMID 21315811)
- 7-acetoxy-6,7-dihydro-6-(4-methoxyphenyl)pyrrolo(2,1-d)(1,5)benzothiazepine inhibits the reaction [4-nonylphenol results in increased activity of NR1I3 protein] (PMID 21315811)
- 7-acetoxy-6,7-dihydro-6-(4-methoxyphenyl)pyrrolo(2,1-d)(1,5)benzothiazepine promotes the reaction [PK 11195 results in decreased activity of NR1I3 protein] (PMID 21315811)
